A KEGG ortholog group

[Functional classification]
* KEGG Orthology (KO) > Brite Hierarchies > Protein families: genetic information processing > Ubiquitin system
* Enzymes > 2. Transferases > 2.3  Acyltransferases > 2.3.2  Aminoacyltransferases > 2.3.2.27  RING-type E3 ubiquitin transferase
* Ubiquitin system > Ubiquitin ligases (E3) > Single Ring-finger type E3 > Other single Ring-finger type E3

The ortholog described above: E3 ubiquitin-protein ligase SIS3
KEGG ortholog K16284
Symbol: SIS3
EC: 2.3.2.27

[Genes in model organisms]
* Arabidopsis thaliana (thale cress): SIS3
* Oryza sativa japonica (Japanese rice): 4337790

[References]
* Huang Y et al. SUGAR-INSENSITIVE3, a RING E3 ligase, is a new player in plant sugar response. Plant Physiol 152:1889-900 (2010) doi:10.1104/pp.109.150573
